1 reaction in ModelSEED biochemistry, ordered through shared intermediates.

1. rxn00429 | Formaldehyde:NAD+ oxidoreductase | H2O + NAD + Formaldehyde => NADH + Formate + 2 H+ | EC 1.2.1.46; dG'0 -9.8 +/- 0.5 kcal/mol (eQuilibrator)

Name of this MetaCyc pathway: formaldehyde oxidation IV (thiol-independent)
Classes: Formaldehyde Oxidation; Alcohol Degradation; C1 Compound Utilization and Assimilation; Detoxification; Degradation/Utilization/Assimilation
Contained in: methanol oxidation to carbon dioxide; superpathway of C1 compounds oxidation to CO2